Organism: Crocosphaera subtropica (strain ATCC 51142 / BH68) (Cyanothece sp. (strain ATCC 51142))

Sub-pathway: pyridoxal 5'-phosphate from pyridoxamine 5'-phosphate
Step 1 of 1: Pyridoxine/pyridoxamine 5'-phosphate oxidase, gene pdxH (cce_0797), UniProt B1WR90, EC 1.4.3.5
  pyridoxamine 5'-phosphate + O2 + H2O = pyridoxal 5'-phosphate + H2O2 + NH4(+) [RHEA:15817]
  pyridoxine 5'-phosphate + O2 = pyridoxal 5'-phosphate + H2O2 [RHEA:15149]
  Cofactors: FMN
  Function: Catalyzes the oxidation of either pyridoxine 5'-phosphate (PNP) or pyridoxamine 5'-phosphate (PMP) into pyridoxal 5'-phosphate (PLP).
  Evidence for the pathway: by sequence model

Sub-pathway: pyridoxal 5'-phosphate from pyridoxine 5'-phosphate
Step 1 of 1: Pyridoxine/pyridoxamine 5'-phosphate oxidase, gene pdxH (cce_0797), UniProt B1WR90, EC 1.4.3.5
  pyridoxamine 5'-phosphate + O2 + H2O = pyridoxal 5'-phosphate + H2O2 + NH4(+) [RHEA:15817]
  pyridoxine 5'-phosphate + O2 = pyridoxal 5'-phosphate + H2O2 [RHEA:15149]
  Cofactors: FMN
  Evidence for the pathway: by sequence model

Pathway: pyridoxal 5'-phosphate salvage (cofactor metabolism) in Crocosphaera subtropica (strain ATCC 51142 / BH68) (Cyanothece sp. (strain ATCC 51142)).
